MNXR200540: reaction in the MetaNetX namespace

Reaction: nitrite (MNXM107) + (E)-3-aminocoumarate (MNXM1410611) + ATP (MNXM3) = diphosphate (MNXM11) + 3-diazocoumarate (MNXM1560152) + AMP (MNXM728294) + H2O (WATER)
Mass and charge balanced.
EC numbers: 6.7.1.b

The same reaction in each source database:
- MetaCyc RXN-24105: 3-aminocoumarate + nitrite + ATP => 3-diazocoumarate + AMP + diphosphate + H2O
